Proposed model showing the mechanisms underlying A1- and A2-adrenergic regulation of NMDAR function in PFC pyramidal neurons
Adrenergic modulation of NMDA receptors in prefrontal cortex is differentially regulated by RGS proteins and spinophilin. Wenhua Liu, et al. Proc Natl Acad Sci U S A. 2006 Nov 28;103(48):18338-18343. PMC1838752, F7

Proposed model showing the mechanisms underlying α1- and α2-adrenergic regulation of NMDAR function in PFC pyramidal neurons. α1-AR (Gq-coupled) reduces NMDAR currents via the PLC-IP3pathway, whereas α2-AR (Gi/o-coupled) decreases NMDAR currents by interfering with the microtubule (MT)/motor protein-based transport of NMDARs that is regulated by the PKA–ERK cascade. RGS2 is specifically involved in dampening the α1-AR signaling, whereas RGS4 is involved in both α1-AR and α2-AR signaling. The scaffold protein spinophilin selectively facilitates the RGS2/4 modulation of the α1-AR effect on NMDAR currents.
